Caption: Overview of calnexin/calreticulin cycle. (A) The monoglucosylated form of newly synthesized glycoproteins proteins binds to calreticulin (CRT)/calnexin (CNX) and promotes protein folding with assistance from ERp57, CypB, and ERp29. Following release of the terminal glucose by glucosidase II, natively folded proteins are transported to Golgi. Incompletely folded proteins are reglucosylated by UGGT and rebind calreticulin/calnexin for additional folding cycles. If multiple folding cycles are unsuccessful, terminally misfolded proteins are transported to the cytoplasm for degradation via the ER‐associated protein degradation (ERAD) pathway. (B) Structure of N‐linked glycan. The precursor glycan is attached to the protein with three glucose residues. The first two are removed through the action of glucosidases I and II to generate the monoglucosylated form that is required for binding calnexin and calreticulin. UGGT acts on misfolded glycoproteins to add back glucose to the glycan for additional rounds of chaperone‐mediated folding.
Paper: Calnexin cycle – structural features of the ER chaperone system. Guennadi Kozlov, et al. FEBS J. 2020 Oct;287(20):4322-4340. PMC7687155, Fig. 1
Pathway figure: Calnexin/calreticulin cycle
